Polymannuronates (cpd27897) in ModelSEED biochemistry

formula C24H28O25R2, charge -4; SMILES *O[C@@H]1O[C@H](C(=O)[O-])[C@@H](O[C@@H]2O[C@H](C(=O)[O-])[C@@H](O[C@@H]3O[C@H](C(=O)[O-])[C@@H](O[C@@H]4O[C@H](C(=O)[O-])[C@@H](O*)[C@H](O)[C@@H]4O)[C@H](O)[C@@H]3O)[C@H](O)[C@@H]2O)[C@H](O)[C@@H]1O

Synonyms: a polymannuronate

MetaCyc Polymannuronates

Consumed in:
- H2O + Polymannuronates <=> D-Mannuronate (rxn17906, EC 3.2.1.121)
- H2O + Polymannuronates <=> 2 D-Mannuronate (rxn41336, EC 3.2.1.121)